Ubiquinol-8 biosynthesis in Acetobacter fabarum
Subsystem of Ankrah2021 - Genome scale metabolic model of Drosophila gut microbe Acetobacter fabarum (BioModels MODEL2002040002), a genome-scale metabolic model of Acetobacter fabarum. It holds 10 reactions and 13 genes.

reaction | equation | compartment | EC | gene rule | PMID
OCTDPS: Octaprenyl pyrophosphate synthase | Farnesyl diphosphate + 5 Isopentenyl diphosphate -> all-trans-Octaprenyl diphosphate + 5 Diphosphate | cytoplasm | 2.5.1.90 | HK20_01945 or HK20_03710 or HK20_03715 or HK20_03720 | -
HBZOPT: Hydroxybenzoate octaprenyltransferase | 4-Hydroxybenzoate + all-trans-Octaprenyl diphosphate -> 3-Octaprenyl-4-hydroxybenzoate + Diphosphate | cytoplasm | 2.5.1.39 | HK20_11670 | -
OPHBDC: Octaprenyl-hydroxybenzoate decarboxylase | 3-Octaprenyl-4-hydroxybenzoate + H+ -> 2-Octaprenylphenol + CO2 | cytoplasm | 4.1.1.98 | - | -
NOPHMO | 2-Octaprenylphenol + H+ + Nicotinamide adenine dinucleotide phosphate - reduced + O2 -> 2-Octaprenyl-6-hydroxyphenol + H2O + Nicotinamide adenine dinucleotide phosphate | cytoplasm | 1.14.13.- | HK20_12760 | -
OHPHM: 2-octaprenyl-6-hydroxyphenol methylase | 2-Octaprenyl-6-hydroxyphenol + S-Adenosyl-L-methionine -> 2-Octaprenyl-6-methoxyphenol + S-Adenosyl-L-homocysteine + H+ | cytoplasm | 2.1.1.222 | HK20_01065 or HK20_11935 | -
OMPHHXy: 2-octaprenyl-6-methoxyphenol hydroxylase (NADPH) | 2-Octaprenyl-6-methoxyphenol + H+ + Nicotinamide adenine dinucleotide phosphate - reduced + O2 -> 2-Octaprenyl-6-methoxy-1,4-benzoquinol + H2O + Nicotinamide adenine dinucleotide phosphate | cytoplasm | 1.14.13.- | HK20_11815 or HK20_04515 | -
OMBZLM: 2-Octaprenyl-6-methoxy-benzoquinol methylase | 2-Octaprenyl-6-methoxy-1,4-benzoquinol + S-Adenosyl-L-methionine -> 2-Octaprenyl-3-methyl-6-methoxy- 1,4-benzoquinol + S-Adenosyl-L-homocysteine + H+ | cytoplasm | 2.1.1.201 | HK20_01650 or HK20_06775 | -
OMMBLHXy: 2-Octaprenyl-3-methyl-6-methoxy-1,4-benzoquinol hydroxylase (NADPHl) | 2-Octaprenyl-3-methyl-6-methoxy- 1,4-benzoquinol + H+ + Nicotinamide adenine dinucleotide phosphate - reduced + O2 -> 2-Octaprenyl-3-methyl-5-hydroxy-6-methoxy-1,4-benzoquinol + H2O + Nicotinamide adenine dinucleotide phosphate | cytoplasm | 1.14.13.- | HK20_11815 or HK20_04515 | -
DMQMT: 3-Dimethylubiquinonol 3-methyltransferase | 2-Octaprenyl-3-methyl-5-hydroxy-6-methoxy-1,4-benzoquinol + S-Adenosyl-L-methionine -> S-Adenosyl-L-homocysteine + H+ + Ubiquinol-8 | cytoplasm | 2.1.1.64 | HK20_01065 or HK20_11935 | -
CHRPL: Chorismate pyruvate lyase | chorismate -> 4-Hydroxybenzoate + Pyruvate | cytoplasm | 4.1.3.40 | fig|1670660.4.peg.1298 | -